# Laromustine (USAN)
KEGG drug D08939

Properties:
- Formula: C6H14ClN3O5S2
- Exact mass: 307.0063
- Mol weight: 307.78

Efficacy:
- Antineoplastic, Alkylating agent

Targets:
- DNA

Class:
- Antineoplastic
- DG01677  Alkylating agent

Classification:
- Drug groups > Antineoplastic > DG01677  Alkylating agent

Comment:
- Treatment of acute myeloid leukemia

Cross-references:
- CAS: 173424-77-6
- PubChem: 96025622
- LigandBox: D08939
